MNXR205682: reaction in the MetaNetX namespace

Reaction: ethanolamine + PA(P-16:0/18:2(9Z,12Z)) = 1-(hexadec-1-enyl)-2-hexadecanoyl-sn-glycero-3-phosphoethanolamine zwitterion + H2O
Not balanced or not checked.
Compounds:
- ethanolamine (MNXM218; chebi:57603), C2H8NO, charge 1, SMILES [NH3+]CCO
- PA(P-16:0/18:2(9Z,12Z)) (MNXM67392; chebi:185429), C37H69O7P, charge 0, SMILES CCCCC/C=C\C/C=C\CCCCCCCC(=O)O[C@H](CO/C=C\CCCCCCCCCCCCCC)COP(=O)(O)O
- 1-(hexadec-1-enyl)-2-hexadecanoyl-sn-glycero-3-phosphoethanolamine zwitterion (MNXM72840; chebi:72743), C37H74NO7P, charge 0, SMILES CCCCCCCCCCCCCC/C=C\OC[C@H](COP(=O)([O-])OCC[NH3+])OC(=O)CCCCCCCCCCCCCCC
- H2O (WATER; mnx:WATER), H2O, charge 0, SMILES [H]O[H]

The same reaction in each source database:
- VMH HMR_7605: Water + 1-alkenyl 2-acylglycerol 3-phosphoethanolamine plasmalogen => Ethanolamine + 2-Acyl-1-(1-Alkenyl)-Sn-Glycero-3-Phosphate
